A KEGG ortholog group

Pathways
  Ribosome (map03010)

Functional classification
  KEGG Orthology (KO) > Brite Hierarchies > Protein families: genetic information processing > Ribosome
  Ribosome > Ribosomal proteins > Mitochondria/ Chloroplast > Large subunit
  Ribosome > Ribosomal proteins > Bacteria > Large subunit
  Ribosome > Ribosomal proteins > Archaea > Large subunit
  Ribosomal proteins [br01610.html] > Ribosomal proteins in prokaryotes and eukaryotes

Name of this ortholog: large subunit ribosomal protein L24
KEGG ortholog K02895
Symbol: RP-L24, MRPL24, rplX

Genes in model organisms
  Homo sapiens (human): MRPL24
  Mus musculus (house mouse): Mrpl24
  Drosophila melanogaster (fruit fly): mRpL24
  Caenorhabditis elegans (nematode): mrpl-24
  Saccharomyces cerevisiae (budding yeast): MRPL40
  Arabidopsis thaliana (thale cress): AT5G23535, RPL24
  Escherichia coli K-12 MG1655: rplX
  Bacillus subtilis subsp. subtilis 168: rplX
  Rattus norvegicus (rat): Mrpl24
  Danio rerio (zebrafish): mrpl24
  Schizosaccharomyces pombe (fission yeast): mrpl40
  Oryza sativa japonica (Japanese rice): P0009H10.6, 4349726, 4351443
  Mycobacterium tuberculosis H37Rv: rplX
  Pseudomonas aeruginosa PAO1: rplX
  Synechocystis sp. PCC 6803: rpl24

Cross-references
  COG: COG0198
  GO: 0005762 0022625

References
  Arnold RJ and Reilly JP. Observation of Escherichia coli ribosomal proteins and their posttranslational modifications by mass spectrometry. Anal Biochem 269:105-12 (1999) doi:10.1006/abio.1998.3077
  Spillmann S and Nierhaus KH. The ribosomal protein L24 of Escherichia coli is an assembly protein. J Biol Chem 253:7047-50 (1978) PMID:357435
